# ellagitannin acyl hydrolase
KEGG ortholog K28319
Symbol: EAH
EC: 3.1.1.124
